Pathway figure: Gene expression profiling reveals aryl hydrocarbon receptor as a possible target for photobiomodulation when using blue light
Paper: Gene expression profiling reveals aryl hydrocarbon receptor as a possible target for photobiomodulation when using blue light. Anja Becker, et al. Sci Rep. 2016;6:33847. PMC5037386, F5
Possible Homo sapiens genes, matched automatically to the figure's text: EGFR, AHR, KEAP1, SRC, ARNT, CYP1B1, CYP1A1, ALDH3A1, CYP1A2, UGT1A, GSTA1, CDKN1B, AHRR, TRADD

Caption: Red: upregulated gene expression after AHR activation, green: downregulated gene expression after AHR activation.
